# class h
Organism: Homo sapiens
Source: Surfaceome, functional category of intercellular communication
Parent category: receptor

Members (2):
STAB1, STAB2